Protein-methionine sulfoxide oxidase MICAL1 (gene MICAL1, UniProt Q8TDZ2, HMDBP08274, locus 6q21); also called Molecule interacting with CasL protein 1, NEDD9-interacting protein with calponin homology and LIM domains, MICAL-1

Organism: Homo sapiens
EC: 1.14.13.225, 1.6.3.1
Location: Cytoplasm; Cytoplasm; cytoskeleton
General function: Involved in monooxygenase activity
Specific function: Monooxygenase that promotes depolymerization of F-actin by mediating oxidation of specific methionine residues on actin. Acts by modifying actin subunits through the addition of oxygen to form methionine-sulfoxide, leading to promote actin filament severing and prevent repolymerization (Probable). Acts as a cytoskeletal regulator that connects NEDD9 to intermediate filaments. Also acts as a negative regulator of apoptosis via its interaction with STK38 and STK38L; acts by antagonizing STK38 and STK38L activation by MST1/STK4.
Domains: LIM (PF00412), FAD_binding_3 (PF01494), CH (PF00307), DUF3585 (PF12130)

Reactions:
[protein]-methionine + NADPH+Oxygen = [protein]-methionine-sulfoxide + NADP+Water (experimental data)

Associated metabolites:
FAD; NADPH; Oxygen; NADP; Water

Gene Ontology:
Biological process: actin filament depolymerization; negative regulation of protein phosphorylation; negative regulation of cysteine-type endopeptidase activity involved in apoptotic process; negative regulation of apoptotic process; signal transduction
Cellular component: intermediate filament; cytoplasm
Function: cation binding; monooxygenase activity; oxidoreductase activity; ion binding; metal ion binding; binding; catalytic activity; transition metal ion binding; zinc ion binding
Molecular function: oxidoreductase activity, acting on paired donors, with incorporation or reduction of molecular oxygen, NADH or NADPH as one donor, and incorporation of one atom of oxygen; actin binding; FAD binding; zinc ion binding; metal ion binding
Process: metabolic process; oxidation reduction

References:
PMID 14574404, PMID 14702039, PMID 15489334, PMID 19690332, PMID 17081983, PMID 17974005, PMID 16959974, PMID 11827972, PMID 11214971, PMID 12110185, PMID 15694364